# (Gal)1 (GalNAc)1 (Glc)1 (LFuc)1
KEGG glycan G08544

## Properties
* Mass: 691.6
* Composition: (Gal)1 (GalNAc)1 (Glc)1 (LFuc)1

## Cross-references
* CCSD
* GlyTouCan: G21796XV
* JCGGDB: JCGG-STR014068
